Candidate Homo sapiens genes, from OCR of the figure and alias matching: EIF2A, ATF4, TXNIP, CASP2, MIR708

Caption: Several microRNAs have recently been described to play a role in the cell fate outcome, survival or apoptosis, under conditions of endoplasmic reticulum (ER) stress. The three canonical unfolded protein response sensors, Activating Transcription Factor 6 alpha (ATF6α), Inositol Requiring Enzyme 1 alpha (IRE1α) and Protein kinase-like ER Kinase (PERK) are activated under ER stress. ATF6α inhibits miR-455, which inhibits calreticulin, and mir-702 is an inhibitor of ATF6α. Mir-30c-2-3p antagonizes the IRE1α target mRNA X-box binding protein-1 (XBP-1). IRE1α directly cleaves several microRNAs, including miR-17, miR-34a, miR-96 and miR-125b. In itself, IRE1α is repressed by the microRNA, miR-199a-5p. IRE1α-dependent degradation of these microRNAs derepresses caspase 2 and thioredoxin interacting protein (TXNIP), thus, promoting apoptosis. PERK induces the XBP-1 inhibitory miR-30c-2-3p. It also induces miR-211, which inhibits Chop transcription via hypermethylation of its promoter. CHOP-dependent microRNA miR-708 promotes cell survival by inhibiting the ER folded protein, Rhodopsin.
Paper: MICRORNAs IN ER STRESS: DIVERGENT ROLES IN CELL FATE DECISIONS. Harmeet Malhi. Curr Pathobiol Rep. ;2(3):117-122. PMC4235760, F1
Pathway figure: MICRORNAs IN ER STRESS: DIVERGENT ROLES IN CELL FATE DECISIONS
